# High-throughput cluster 336
Organism: Saccharomyces cerevisiae S288C
Source: YHTP2008, clusters from affinity purification and mass spectrometry

Subunits:
- ERG1
- YHR020W